Relations of Homo sapiens FBXL15 in Comparative Toxicogenomics Database, through Pathway Commons
Gene-to-gene relations here were derived automatically, often by joining two papers through a shared chemical. They need not mean that one gene acts on the other.

FBXL15 has its expression controlled by INS [PMID 28628672].
FBXL15 is affected by 3-isobutyl-1-methyl-7H-xanthine [PMID 28628672]; 4,4'-sulfonyldiphenol [PMID 28628672]; N(alpha)-methyl-L-tryptophan [PMID 31054353]; acrylamide [PMID 32763439]; aflatoxin B1 [PMID 22100608]; bisphenol A [PMID 35598803, 36232920]; copper(II) sulfate [PMID 19549813]; dexamethasone [PMID 28628672]; hydrogen peroxide [PMID 20044591, 21179406]; indometacin [PMID 28628672]; ketoconazole [PMID 36621641]; lead(0) [PMID 28903495]; menadione [PMID 20044591]; ozone [PMID 35430440]; valproic acid [PMID 17963808, 23179753, 25979313].